Published model iAN840m: Citric Acid Cycle
Organism: an organism that the file does not name
10 reactions and 18 genes.
The model file names no subsystems; reactions are grouped by the subsystem or pathway that their identifiers have in BiGG, VMH, KEGG or MetaCyc, so a group may be only a fragment of its pathway.

1. aconitase, EC 4.2.1.3
   Citrate_C6H5O7 <=> Isocitrate_C6H5O7  (cytosol)
   Genes: acnA or acnB

2. isocitrate dehydrogenase (NADP), EC 1.1.1.42
   Isocitrate_C6H5O7 + NADP+ <=> 2 Oxoglutarate + CO2_CO2 + Nicotinamide adenine dinucleotide phosphate reduced  (cytosol)
   Genes: icdA

3. Citrate_lyase, EC 4.1.3.6
   Citrate_C6H5O7 => Acetate_C2H3O2 + Oxaloacetate_C4H2O5  (cytosol)
   Genes: citE2

4. citrate_synthase, EC 2.3.3.1, 2.3.3.16, 2.3.3.3
   Acetyl CoA + H2O_H2O + Oxaloacetate_C4H2O5 => Citrate_C6H5O7 + CoA + H_H  (cytosol)
   Genes: gltA

5. malate_dehydrogenase, EC 1.1.1.299, 1.1.1.37
   L Malate + NAD+ <=> H_H + Nicotinamide adenine dinucleotide reduced + Oxaloacetate_C4H2O5  (cytosol)
   Genes: mdh

6. fumarate_reductase
   Fumarate_C4H2O4 + Menaquinol 8 => Menaquinone 8 + Succinate_C4H4O4  (cytosol)
   Genes: frdA and frdB and frdC and frdD

7. succinate_dehydrogenase
   FAD + Succinate_C4H4O4 => FADH2 + Fumarate_C4H2O4  (cytosol)
   Genes: sdhA and sdhB and sdhC and sdhD

8. fumarate_reductase, EC 1.3.99.1
   2 Demethylmenaquinol 8 + Fumarate_C4H2O4 => 2 Demethylmenaquinone 8 + Succinate_C4H4O4  (cytosol)
   Genes: frdA and frdB and frdC and frdD

9. succinyl CoA synthetase (ADP forming), EC 6.2.1.5
   ATP_C10H12N5O13P3 + CoA + Succinate_C4H4O4 <=> ADP_C10H12N5O10P2 + Phosphate_HO4P + Succinyl CoA  (cytosol)
   Genes: sucC and sucD

10. fumarase, EC 4.2.1.2
   Fumarate_C4H2O4 + H2O_H2O <=> L Malate  (cytosol)
   Genes: fumA or fumC

Genes: acnA, acnB, citE2, gltA, frdA, frdB, frdC, frdD, fumA, fumC, icdA, mdh, sdhA, sdhB, sdhC, sdhD, sucC, sucD